Organism: Pseudomonas aeruginosa PAO1
Location: Cytoplasmic
General function: carbohydrate metabolic process
Specific function: catalytic activity, transferase activity, transferring phosphorus-containing groups, cation binding

## Reactions
NDP-alpha-D-glucoses + Glucopyranose => Trehalose + Nucleoside-Diphosphates + Hydrogen ion

## Gene Ontology
Function: catalytic activity; transferase activity, transferring phosphorus-containing groups; cation binding
Process: carbohydrate metabolic process

Protein: probable trehalose synthase (PA2152)